MNXR155244: CDP-choline: diacylglycerol choline phosphotransferase (20:5(5Z,8Z,11Z,14Z,17Z)/22:6(4Z,7Z,10Z,13Z,16Z,19Z))

Reaction: 1,2-Diacyl-sn-glycerol(20:5(5Z,8Z,11Z,14Z,17Z)/22:6(4Z,7Z,10Z,13Z,16Z,19Z)) (MNXM1091574) + CDP-choline (MNXM1103046) = Phosphatidylcholine(20:5(5Z,8Z,11Z,14Z,17Z)/22:6(4Z,7Z,10Z,13Z,16Z,19Z)) (MNXM1093807) + CMP (MNXM1103302)
Not balanced or not checked.
Compounds:
- 1,2-Diacyl-sn-glycerol(20:5(5Z,8Z,11Z,14Z,17Z)/22:6(4Z,7Z,10Z,13Z,16Z,19Z)) (MNXM1091574; biggM:12dgr205n3226n3)
- CDP-choline (MNXM1103046; chebi:58779), C14H25N4O11P2, charge -1, SMILES C[N+](C)(C)CCOP(=O)([O-])OP(=O)([O-])OC[C@H]1O[C@@H](N2C=CC(N)=NC2=O)[C@H](O)[C@@H]1O
- Phosphatidylcholine(20:5(5Z,8Z,11Z,14Z,17Z)/22:6(4Z,7Z,10Z,13Z,16Z,19Z)) (MNXM1093807; biggM:pc205n3226n3)
- CMP (MNXM1103302; chebi:60377), C9H12N3O8P, charge -2, SMILES NC1=NC(=O)N([C@@H]2O[C@H](COP(=O)([O-])[O-])[C@@H](O)[C@H]2O)C=C1

The same reaction in each source database:
- BiGG CHOPT_EPA_DHA_c (CDP-choline: diacylglycerol choline phosphotransferase (20:5(5Z,8Z,11Z,14Z,17Z)/22:6(4Z,7Z,10Z,13Z,16Z,19Z))): CMP C9H12N3O8P + H+ + Phosphatidylcholine(20:5(5Z,8Z,11Z,14Z,17Z)/22:6(4Z,7Z,10Z,13Z,16Z,19Z)) = CDPcholine C14H25N4O11P2 + 1,2-Diacyl-sn-glycerol(20:5(5Z,8Z,11Z,14Z,17Z)/22:6(4Z,7Z,10Z,13Z,16Z,19Z))
